(L-valyl)adenylate (cpd46348) in ModelSEED biochemistry

formula C15H23N6O8P, charge 0, mass 446.356; SMILES CC(C)[C@H]([NH3+])C(=O)OP(=O)([O-])OC[C@H]1O[C@@H](n2cnc3c(N)ncnc32)[C@H](O)[C@@H]1O; InChIKey KAVINRUMCQFLGF-NIXGFCADSA-N

MetaCyc CPD-25317

Formed in:
- ATP + H+ + L-Valine <=> PPi + (L-valyl)adenylate (rxn59493)
Consumed in:
- (L-valyl)adenylate + a holo-[valyl-carrier protein] <=> AMP + H+ + an L-valyl-[valyl-carrier protein] (rxn57481)
- (L-valyl)adenylate <=> (D-valyl)adenylate (rxn59646)